Heme O biosynthesis in Ehrlichia ruminantium (strain Gardel)

Class: Porphyrin-containing compound metabolism

Sub-pathway: heme O from protoheme
Step 1 of 1: Protoheme IX farnesyltransferase, gene ctaB (ERGA_CDS_08090), UniProt Q5FGC3, EC 2.5.1.141
  heme b + (2E,6E)-farnesyl diphosphate + H2O = Fe(II)-heme o + diphosphate [RHEA:28070]
  Location: Cell inner membrane; Multi-pass membrane protein
  Function: Converts heme B (protoheme IX) to heme O by substitution of the vinyl group on carbon 2 of heme B porphyrin ring with a hydroxyethyl farnesyl side group.
  Evidence for the pathway: by sequence model
